Pathway figure: Initiation of endoreplication in Drosophila follicle cells
Paper: Endoreplication. Norman Zielke, et al. Cold Spring Harb Perspect Biol. 2013 Jan;5(1):a012948. PMC3579398, F3
Possible Drosophila melanogaster genes, matched automatically to the figure's text: Su(H), dap, Cdk1, stg, CycA, CycB

Caption: Initiation of endoreplication in Drosophila follicle cells. (A) The follicle cells that encapsulate the ovary originate from stem cells and undergo three different cell cycle variants during their differentiation. Up to stage 6, follicle cells undergo normal mitotic divisions resulting in a final number of approximately 650 follicle cells. During stages 7–10A, follicle cells execute three endocycles. At stage 10B, follicle cells switch from endoreplication to gene amplification, in which specific loci become amplified by repeated origin activation. (B) At stages 6–7, up-regulation of the Notch ligand Delta (Dl) in germline cells activates the Notch pathway in follicle cells, which results in inhibition of Stg/Cdc25 and activation of the transcription factor Hnt. Activation of Hnt prevents the transcriptional repressor Cut from inhibiting APCFzr, thereby promoting proteasomal degradation of mitotic cyclins and Stg/Cdc25. Down-regulation of Stg/Cdc25 arrests the cell in G2 phase, whereas the subsequent degradation of mitotic cyclins suppresses the initiation of mitosis.
